# 3,6-Dichlorocatechol
KEGG compound C07094

[Properties]
  Formula: C6H4Cl2O2
  Exact mass: 177.9588
  Mol weight: 179.00

[Reactions]
  3,6-Dichloro-cis-1,2-dihydroxycyclohexa-3,5-diene + NAD+ <=> 3,6-Dichlorocatechol + NADH + H+ (R05397, EC 1.3.1.119)
  3,6-Dichlorocatechol + Oxygen <=> 2,5-Dichloro-cis,cis-muconate (R05409, EC 1.13.11.-)

[Pathways]
  Chlorocyclohexane and chlorobenzene degradation (map00361)
  Metabolic pathways (map01100)
  Microbial metabolism in diverse environments (map01120)
  Degradation of aromatic compounds (map01220)

[Cross-references]
  CAS: 3938-16-7
  PubChem: 9305
  ChEBI: 28318
  J-GLOBAL: J79.882G
